Organism: Homo sapiens

Regulation collected from pathway and interaction resources:
1. Signalling regulators without a cited paper, each inhibits [this complex]: FST [CellChatDB-cofactors]

Intercellular roles and location: ecm, extracellular, ligand, secreted

Target: INHA+INHBA
Identifier: complex of P05111_P08476